MNXR169087: reaction in the MetaNetX namespace

Reaction: guanosine(1370) in 16S rRNA (MNXM1090383) + S-adenosyl-L-methionine (MNXM1363767) = 2'-O-methylguanosine(1370) in 16S rRNA (MNXM1090384) + S-adenosyl-L-homocysteine (MNXM1102167)
Not balanced or not checked.
Compounds:
- guanosine(1370) in 16S rRNA (MNXM1090383; rheaG:11899)
- S-adenosyl-L-methionine (MNXM1363767; chebi:59789), C15H23N6O5S, charge 1, SMILES C[S+](CC[C@H]([NH3+])C(=O)[O-])C[C@H]1O[C@@H](N2C=NC3=C2N=CN=C3N)[C@H](O)[C@@H]1O
- 2'-O-methylguanosine(1370) in 16S rRNA (MNXM1090384; rheaG:11900)
- S-adenosyl-L-homocysteine (MNXM1102167; chebi:57856), C14H20N6O5S, charge 0, SMILES NC1=NC=NC2=C1N=CN2[C@@H]1O[C@H](CSCC[C@H]([NH3+])C(=O)[O-])[C@@H](O)[C@H]1O

The same reaction in each source database:
- Rhea 47756: guanosine(1370) in 16S rRNA + S-adenosyl-L-methionine = 2'-O-methylguanosine(1370) in 16S rRNA + S-adenosyl-L-homocysteine + H(+)
